Biotransformation rule bt0340: 1,2-Dihydroxypolyaromatic -> 1-Hydroxy-2-carboxyaromatic (EAWAG-BBD)

1,2-Dihydroxybenzothionoid -> Benzothionate
Dihydroxyfluorene derivative -> Carboxy-1-indanone derivative
Aerobic Likelihood: Likely
EAWAG-BBD Reaction(s):
- cis-1,2-Dihydroxy-1,2-dihydro-7-methylnaphthalene (Cc1ccc2C=C[C@H](O)[C@H](O)c2c1) => 4-Methylsalicylate (Cc1ccc(C([O-])=O)c(O)c1); catalysed by no enzyme named; rule bt0255: vic-Dihydrodihydroxyaromatic to vic-Dihydroxyaromatic; reference: Mahajan MC, Phale PS, Vaidyanathan CS. Arch Microbiol (1994) 161(5): 425-33.
Comments:
This rule handles the upper naphthalene pathway, and includes dioxygenation of selected polyaromatics to form a 2-hydroxy-2-carboxychromene derivative, isomerization to the trans-enoate, dioxygenation of benzothionoids and isomerization to the trans-enoate, combined dioxygenation and isomerization of other polyaromatics, aldolytic cleavage of the pyruvate group (not shown) leaving an aldehyde, and oxidation of the aldehyde to a carboxylate (bt0003). The rule does not handle intermediate metabolites in the upper naphthalene pathway.